Organism: Ectopseudomonas mendocina (strain ymp) (Pseudomonas mendocina)

Member: S-adenosylmethionine:tRNA ribosyltransferase-isomerase, gene queA (Pmen_3521), UniProt A4XY53, EC 2.4.99.17
  7-aminomethyl-7-carbaguanosine(34) in tRNA + S-adenosyl-L-methionine = epoxyqueuosine(34) in tRNA + adenine + L-methionine + 2 H(+) [RHEA:32155]
  Location: Cytoplasm
  Function: Transfers and isomerizes the ribose moiety from AdoMet to the 7-aminomethyl group of 7-deazaguanine (preQ1-tRNA) to give epoxyqueuosine (oQ-tRNA).
  Evidence for the pathway: by sequence model
Member: NADPH-dependent 7-cyano-7-deazaguanine reductase, gene queF (Pmen_1923), UniProt A4XTL9, EC 1.7.1.13
  7-aminomethyl-7-carbaguanine + 2 NADP(+) = 7-cyano-7-carbaguanine + 2 NADPH + 3 H(+) [RHEA:13409]
  Location: Cytoplasm
  Evidence for the pathway: by sequence model

Pathway: tRNA-queuosine biosynthesis (trna modification) in Ectopseudomonas mendocina (strain ymp) (Pseudomonas mendocina).
